MNXR108976: R04578

Reaction: 1,6,6-trimethyl-2,7-dioxabicyclo[3.2.2]nonan-3-one (MNXM2762) = 5,5-Dimethyl-4-(3-oxobutyl)dihydro-2(3H)-furanone (MNXM37130)
Mass and charge balanced.
Compounds:
- 1,6,6-trimethyl-2,7-dioxabicyclo[3.2.2]nonan-3-one (MNXM2762; chebi:29064), C10H16O3, charge 0, SMILES CC12CCC(CC(=O)O1)C(C)(C)O2
- 5,5-Dimethyl-4-(3-oxobutyl)dihydro-2(3H)-furanone (MNXM37130; chebi:177456), C10H16O3, charge 0, SMILES CC(=O)CCC1CC(=O)OC1(C)C

The same reaction in each source database:
- KEGG R04578: 1,6,6-Trimethyl-2,7-dioxabicyclo[3.2.2]nonan-3-one <=> 4,5-Dihydro-5,5-dimethyl-4-(3-oxobutyl)furan-2(3H)-one
- MetaCyc C04718-C060066-AUTOTRANSFORMATION-RXN: 1,6,6-trimethyl-2,7-dioxobicyclo-(3,2,2)nonan-3-one => 4,5-dihydro-5,5-dimethyl-4-(3-oxobutyl)furan-2(3H)-one
- ModelSEED rxn11611 (R04578): 1,6,6-Trimethyl-2,7-dioxabicyclo[3.2.2]nonan-3-one = 4,5-Dihydro-5,5-dimethyl-4-(3-oxobutyl)furan-2(3H)-one
